Organism: Homo sapiens
Source: UniProt keyword, keyword

Members (55):
1. MFSD12, SFXN1, SFXN2, SFXN3, SFXN4, SFXN5, SLC17A5, SLC1A1, SLC1A2, SLC1A3, SLC1A5, SLC1A6, SLC22A15, SLC25A29, SLC25A44, SLC36A1, SLC36A2, SLC36A4, SLC38A1, SLC38A10, SLC38A11, SLC38A2, SLC38A3, SLC38A4, SLC38A6, SLC38A7, SLC38A8, SLC38A9, SLC3A1, SLC3A2, SLC43A1, SLC43A2, SLC66A1, SLC6A14, SLC6A15, SLC6A17, SLC6A18, SLC6A19, SLC6A20, SLC6A7, SLC6A9, SLC7A1, SLC7A10, SLC7A11, SLC7A13, SLC7A14, SLC7A2, SLC7A3, SLC7A4, SLC7A5
2. SLC7A6, SLC7A7, SLC7A8, SLC7A9, XK

Category: Amino-acid transport